# Pyruvate dehydrogenase complex

Organism: Homo sapiens
Cofactors: Thiamine pyrophosphate, Lipoamide, 24 FAD

## Reactions catalysed
Pyruvic acid + Coenzyme A + NAD => Acetyl-CoA + Carbon dioxide + NADH

## Subunits
Pyruvate dehydrogenase E1 component subunit alpha, somatic form, mitochondrial (PDHA1, UniProt P08559), 60 copies, EC 1.2.4.1. The pyruvate dehydrogenase complex catalyzes the overall conversion of pyruvate to acetyl-CoA and CO(2), and thereby links the glycolytic pathway to the tricarboxylic cycle.
Pyruvate dehydrogenase E1 component subunit beta, mitochondrial (PDHB, UniProt P11177), 60 copies, EC 1.2.4.1. The pyruvate dehydrogenase complex catalyzes the overall conversion of pyruvate to acetyl-CoA and CO(2), and thereby links the glycolytic pathway to the tricarboxylic cycle.
Dihydrolipoyllysine-residue acetyltransferase component of pyruvate dehydrogenase complex, mitochondrial (DLAT, UniProt P10515), 60 copies, EC 2.3.1.12. The pyruvate dehydrogenase complex catalyzes the overall conversion of pyruvate to acetyl-CoA and CO(2), and thereby links the glycolytic pathway to the tricarboxylic cycle.
Dihydrolipoyl dehydrogenase, mitochondrial (DLD, UniProt P09622), 24 copies, EC 1.8.1.4. Lipoamide dehydrogenase is a component of the glycine cleavage system as well as of the alpha-ketoacid dehydrogenase complexes. Involved in the hyperactivation of spermatazoa during capacitation and in the spermatazoal acrosome reaction.